A drug

Properties
- Formula: C24H26N4O
- Exact mass: 386.2107
- Mol weight: 386.49

Efficacy
- Antineoplastic

Targets
- CLPP
- DRD2

Metabolism
- Enzyme: CYP3A4; CYP2B6, CYP2C8, CYP2C9, CYP2D6, CYP3A5

Class
- Metabolizing enzyme substrate
- DG02919  CYP2B6 substrate
- DG02918  CYP2C8 substrate
- DG01642  CYP2C9 substrate
- DG01644  CYP2D6 substrate
- DG01633  CYP3A/CYP3A4 substrate
- DG02913  CYP3A4 substrate
- DG02925  CYP3A5 substrate

The drug described above: Dordaviprone (USAN/INN)
KEGG drug D12733

Classification
- Drug groups > Metabolizing enzyme substrate > DG02919  CYP2B6 substrate > DG03280  Dordaviprone
- Drug groups > Metabolizing enzyme substrate > DG02918  CYP2C8 substrate > DG03280  Dordaviprone
- Drug groups > Metabolizing enzyme substrate > DG01642  CYP2C9 substrate > DG03280  Dordaviprone
- Drug groups > Metabolizing enzyme substrate > DG01644  CYP2D6 substrate > DG03280  Dordaviprone
- Drug groups > Metabolizing enzyme substrate > DG01633  CYP3A/CYP3A4 substrate > DG02913  CYP3A4 substrate > DG03280  Dordaviprone
- Drug groups > Metabolizing enzyme substrate > DG02925  CYP3A5 substrate > DG03280  Dordaviprone
- Target-based classification of drugs > G Protein-coupled receptors > Rhodopsin family > Dopamine > DRD2
- Target-based classification of drugs > Peptidases and inhibitors > Serine peptidases > ClpP endopeptidase family > CLPP
- Drug metabolizing enzymes and transporters [br08309.html] > Drug metabolizing enzymes

Comment
- Chemical structure group: DG03280
- Product (DG03280): D12734<US>

Cross-references
- CAS: 1616632-77-9
- PubChem: 497621146
